Organism: Homo sapiens

Receptors in cell-cell communication lists:
1. CLEC2A (C-type lectin domain family 2 member A): listed by CellPhoneDB (via LIANA), Cellinker (via LIANA), ConnectomeDB2025; most lists have ligand and receptor the other way round; PMID 20194751

Ligand: KLRF2
Protein name: Killer cell lectin-like receptor subfamily F member 2